Pathway: glutathione biosynthesis
Organism: Xanthomonas citri pv. citri (strain 306)

Class: Sulfur metabolism

Sub-pathway: glutathione from L-cysteine and L-glutamate
Step 2 of 2: Glutathione synthetase, gene gshB (XAC3103), UniProt Q8PHZ5, EC 6.3.2.3
  gamma-L-glutamyl-L-cysteine + glycine + ATP = glutathione + ADP + phosphate + H(+) [RHEA:13557]
  Cofactors: Mg(2+), Mn(2+)
  Evidence for the pathway: by sequence model
